Demethylsuberosin (cpd18064) in ModelSEED biochemistry

formula C14H14O3, charge 0; SMILES CC(C)=CCc1cc2ccc(=O)oc2cc1O; InChIKey FIDUIAPDSKSUGO-UHFFFAOYSA-N

Synonyms: 7-Demethylsuberosin; 7-demethylsuberosin; 7-hydroxy-6-(3-methylbut-2-en-1-yl)-2H-chromen-2-one; 7-hydroxy-6-prenyl-1-benzopyran-2-one; 7-hydroxy-6-prenylcoumarin

KEGG C18083; MetaCyc CPD-8192; ChEBI 69042

Formed in:
- DMAPP + Umbelliferone => PPi + Demethylsuberosin (rxn24875, EC 2.5.1.-)
Consumed in:
- NADPH + O2 + H+ + Demethylsuberosin => H2O + NADP + Marmesin (rxn24877)
- O2 + Demethylsuberosin + Reduced flavin <=> H2O + H+ + Marmesin + Flavin (rxn45283, EC 1.14.14.66)
- O2 + Demethylsuberosin + reduced [NADPH--hemoprotein reductase] <=> H2O + H+ + Marmesin + oxidized [NADPH--hemoprotein reductase] (rxn50077)